# transcription export complex
Organism: Saccharomyces cerevisiae S288C
Source: CYC2008 curated catalogue

Subunits:
1. SUB2
2. TEX1
3. YRA1

Method: Affinity Capture-Western
References: PMID 11979277